hsa-miR-3972
Homo sapiens, miRTarBase

Content: experimentally tested microRNA to target interactions; genes are those of the organism named

Weak evidence from HITS-CLIP, PMID 19536157 (6):
- ZBTB43 (zinc finger and BTB domain containing 43)
- LDLRAD4 (low density lipoprotein receptor class A domain containing 4)
- APOL6 (apolipoprotein L6)
- WDR41 (WD repeat domain 41)
- KIAA1958 (KIAA1958)
- KBTBD11 (kelch repeat and BTB domain containing 11)

Weak evidence from HITS-CLIP, PMID 23313552 (2):
- MEAF6 (MYST/Esa1 associated factor 6)
- CEMIP2 (cell migration inducing hyaluronidase 2)

Weak evidence from HITS-CLIP, PMID 23824327 (17):
ADD3, ARPC2, BAG4, DNAJA1, ERVMER34-1, ETS1, NGDN, NOL4, PAK5, RBBP4, RBM28, SIT1, SLC16A1, SVOP, TET3, WNT9A, ZNF786

Weak evidence from HITS-CLIP, PMID 27418678 (2):
MAGT1, PTPN2

Weak evidence from PAR-CLIP, PMID 20371350 (5):
ZNF28, ZDHHC18, TMC5, CBS, ZWINT

Weak evidence from PAR-CLIP, PMID 21572407 (2):
CSDE1, MARCHF9

Weak evidence from PAR-CLIP, PMID 22012620 (6):
BTBD1 DPP8 PRPF40A SDR16C5 TMEM184B TNFRSF10D

Weak evidence from PAR-CLIP, PMID 22100165 (1):
LINC02872

Weak evidence from PAR-CLIP, PMID 23446348 (4):
- ACTG1 (actin gamma 1)
- KLHL15 (kelch like family member 15)
- PPIB (peptidylprolyl isomerase B)
- RNF11 (ring finger protein 11)

Weak evidence from PAR-CLIP, PMID 23592263 (7):
- BAZ2A (bromodomain adjacent to zinc finger domain 2A)
- CHAC1 (ChaC glutathione specific gamma-glutamylcyclotransferase 1)
- CTNND1 (catenin delta 1)
- MRPS23 (mitochondrial ribosomal protein S23)
- RPUSD2 (RNA pseudouridine synthase domain containing 2)
- SFMBT2 (Scm like with four mbt domains 2)
- SYNJ2BP (synaptojanin 2 binding protein)

Weak evidence from PAR-CLIP, PMID 26701625 (1):
PIK3R1

Weak evidence from PAR-CLIP, PMID 27292025 (2):
- SPNS3 (SPNS lysolipid transporter 3, sphingosine-1-phosphate (putative))
- PROSER3 (proline and serine rich 3)
